GMP biosynthesis in Corynebacterium jeikeium (strain K411)

Class: Purine metabolism

Sub-pathway: GMP from XMP (L-Gln route)
Step 1 of 1: GMP synthase [glutamine-hydrolyzing], gene guaA (jk1720), UniProt Q4JTG0, EC 6.3.5.2
  XMP + L-glutamine + ATP + H2O = GMP + L-glutamate + AMP + diphosphate + 2 H(+) [RHEA:11680]
  Evidence for the pathway: by sequence model
